Reaction: a renin-2 heavy chain + a renin-2 light chain = a renin-2 precursor + H2O
Not balanced or not checked.
Compounds:
- a renin-2 heavy chain (MNXM21542; metacycM:Renin-2-heavy-chains)
- a renin-2 light chain (MNXM21543; metacycM:Renin-2-light-chains)
- a renin-2 precursor (MNXM21544; metacycM:Renin-2-Precursors)
- H2O (WATER; mnx:WATER), H2O, charge 0, SMILES [H]O[H]

The same reaction in each source database:
- MetaCyc: H2O + a renin-2 precursor => a renin-2 light chain + a renin-2 heavy chain
- ModelSEED: H2O + Renin-2-Precursors = Renin-2-heavy-chains + Renin-2-light-chains

Names: kallikrein 13
EC numbers: 3.4.21.119 (kallikrein 13)
Source identifiers: MetaCyc 3.4.21.119-RXN, ModelSEED rxn46107
MetaNetX MNXR115477
